Automatic matches of the figure's words to Homo sapiens gene names (unchecked): IL6, TNF, IFNG, IL2, IRF5, STAT1, TGFA, STAT3, IRF4, AHR, STAT6, IL4, IL13, IL10, CSF1
Automatic matches of the figure's words to Mus musculus gene names (unchecked): Il6, Tnf, Ifng, Il2, Vegfb, Irf5, Stat1, Tgfa, Stat3, Ahr, Stat6, Il4, Il13, Il10, Csf1

Caption: Astrocyte and Microglial Polarization. (A) Microglial Polarization. Microglial M1 polarization is thought to be driven predominantly by signal transducer and activator of transcription (STAT) 1/3/5 signaling and interferon regulatory factors 5 (IRF-5) and 8 (IRF-8) (; ). These M1-activated cells produce pro-inflammatory cytokines (e.g., TNF-α, IL-1β, IL-6, IFNy, and IL-23) and are characterized by increased antigen presenting activity secondary to increased expression of MHC-II and co-stimulatory (CD80 and CD86) molecules (; ). Conversely, M2 polarization depends on STAT3/6 signaling, peroxisome proliferator-activated receptor gamma (PPARγ)-mediated nuclear factor kappa B (NF-kβ) suppression, CREB-C/EBPβ and interferon regulatory factor 4 (IRF4) (). Cells exhibiting this phenotype promote tissue repair through the suppression of neurotoxic inflammation as well as through stimulating angiogenesis and tissue remodeling (). (B) Astrocyte Polarization. Signaling pathways implicated in regulating astroglial activation and determining phenotype, include the NF-kβ, sphingosine 1-phosphate (S1P) receptor, JAK/STAT and type 1 interferon (IFN-I) pathways (). Several factors promote activation of NF-kβ signaling in reactive astrocytes, including glycolipid lactosylceramide (LacCer), type I interferons, TGF-α and VEGF-β (). Activation of NF-kβ by these factors stimulates astrocytes to adopt a pro-inflammatory (A1) (). Similarly, estrogen signaling through estrogen receptor alpha (ERα) suppresses NF-kβ signaling and inhibits astrocytes from adopting a pro-inflammatory phenotype (; ). Astrocytic IFNy signaling also acts to suppress CNS inflammation through negative regulation of NF-kβ (). Activation of the IFNy pathway upregulates astrocyte expression of the aryl hydrocarbon receptor (AhR), which suppresses inflammation via suppressor of cytokine signaling 2 (SOCS2)-dependent inhibition of NF-kβ (). Conversely, activation of S1P receptor signaling promotes a pro-inflammatory (A1) phenotype in reactive astrocytes (; ; ). STAT3 signaling can drive astrocytes to adopt either pro- or anti-inflammatory phenotypes in a highly context-specific manner (). A1 astrocytes are characterized by a pro-inflammatory, neurotoxic phenotype, whereas A2 astrocytes are anti-inflammatory, neuroprotective and promote tissue repair ().
Paper: Neuroinflammation in Autoimmune Disease and Primary Brain Tumors: The Quest for Striking the Right Balance. Dana Mitchell, et al. Front Cell Neurosci. 2021;15:716947. PMC8414998, F2
Pathway figure: Neuroinflammation in Autoimmune Disease and Primary Brain Tumors: The Quest for Striking the Right Balance
